Organism: Homo sapiens
Source: Lambert2018, tfcat annot

Members (8):
BATF, CDK8, JDP2, KDM5B, RB1, RYBP, SSRP1, ZNF8

Category: TF Binding: TF co-factor binding;TF Gene;TF PPI;Transactivation